Splicing factor NOVA regulated synaptic proteins
Organism: Homo sapiens. WikiPathways WP4148.
This pathway was inferred from Mus musculus pathway WP1983 (rev 89961)] with a 85.0% conversion rate.
Classified as: cadherin mediated signaling pathway

Synaptic Communication influenced by NOVA-splicing regulation.

Proteins on this pathway have targeted assays available via the CPTAC Assay Portal.

How the pathway is wired (the order is not curated; it follows the arrows of the diagram):
1. GABBR2 -> PLCB4
2. PLCB4 -> PRKCZ
3. PRKCZ -> CAV2
4. PRKCZ -> MAPK9
5. MAPK9 -> DAB1:APLP2 complex
6. AGRN -> nAChRa4
7. AGRN -> nAChRa2
8. GABBR2 -> KCNJ6
9. PLCB4 -| PIP2
10. PRKCZ -| KCNJ6
11. PIP2 -> KCNJ6
12. Syntaxin1:CASK:STXBP2 complex -| KCNMA1
13. NCDN -| CAMK2G
14. CAMK2G -> KCNJ6
15. SNW1 -> CDH2:a-catenin complex
16. CDH2:a-catenin complex -> GRIK2:CASK complex
17. CDH2:a-catenin complex -> 2xLAR complex
18. GRIK2:CASK complex -| CAMK2G
19. RAP1GAP -| TERF2IP (LOC105371348)
20. MAPK4 -> MAPK9
21. PIP2 -> KCNQ2:ANK3 complex

Also drawn, without a connecting line: GlyRa2:GPHN complex; EphrinA5R:EFNA5 complex; GABRG2:GPHN complex; CADM1:EPB41L3:CASK complex; ATP2B1:CSN3:EPB41 complex; EPB41L1:CADM3 complex; CHL1:ANK3 complex; EPB41L2:EPB41 complex; CAV2:CASK:EPB41 complex; GRIN1:DAB1:Integrin a2 complex; STX2; GRIK2; CLSTN1; GRIN2B; KCNMA1; MAP4; CLASP1; NTNG1; NEO1

Members (42): CAV2, EPB41L2, MAPK4, CDH2, SNW1, MAP4, AGRN, CLSTN1, KCNJ6, CLASP1, KCNMA1, CASK, NCDN, GABRG2, MAPK9, ATP2B1, PLCB4, RAP1GAP, STX2, CAMK2G, CADM1, NEO1, GPHN, CSN3, DAB1, APLP2, KCNQ2, STXBP2, EPB41, EPB41L3, CHL1, NTNG1, LOC105371348, EFNA5, GRIN2B, GRIN1, ANK3, GRIK2, PRKCZ, GABBR2, EPB41L1, CADM3

Compounds: PIP2

Diagram labels: PIP2; Legend; validated target; clip predicted target; validated target - predicted by bioinformatics; validated target - predicted by splicing microarray; validated target - predicted by clip; Pre-synaptic neuron; Post-synaptic neuron
Notes on components:
- CAV2: Validated target - predicted by splicing microarray
- EPB41L2: Validated target - predicted by splicing microarray
- MAPK4: Validated target - predicted by splicing microarray
- LAR: Validated target - predicted by splicing microarray
- SNW1: Validated target - predicted by splicing microarray
- MAP4: Validated target - predicted by bioinformatics
- AGRN: Validated target - predicted by splicing microarray
- CLSTN1: Validated target - predicted by splicing microarray
- EphrinA5R: Validated target - predicted by splicing microarray
- KCNJ6: CLIP predicted target
- CLASP1: Validated target - predicted by splicing microarray
- KCNMA1: Validated target - predicted by splicing microarray
- CASK: Validated target - predicted by splicing microarray
- NCDN: Validated target - predicted by splicing microarray
- GlyRa2: Validated target
- GABRG2: Validated target
- MAPK9: Validated target - predicted by CLIP
- ATP2B1: Validated target - predicted by splicing microarray
- PLCB4: Validated target - predicted by splicing microarray
- RAP1GAP: Validated target - predicted by splicing microarray
- STX2: Validated target - predicted by splicing microarray
- CAMK2G: Validated target - predicted by splicing microarray
- a-catenin: Validated target - predicted by splicing microarray
- CADM1: Validated target - predicted by splicing microarray
- NEO1: Validated target - predicted by CLIP
- nAChRa2: CLIP predicted target
- GPHN: Validated target - predicted by splicing microarray
- CSN3: Validated target - predicted by splicing microarray
- DAB1: Validated target - predicted by bioinformatics
- APLP2: Validated target - predicted by splicing microarray
- KCNQ2: Validated target - predicted by splicing microarray
- STXBP2: Validated target - predicted by splicing microarray
- EPB41: Validated target - predicted by splicing microarray
- EPB41L3: Validated target - predicted by splicing microarray
- CHL1: Validated target - predicted by splicing microarray
- NTNG1: Validated target - predicted by splicing microarray
- EFNA5: Validated target - predicted by splicing microarray
- GRIN2B: CLIP predicted target
- GRIN1: Validated target - predicted by splicing microarray
- ANK3: Validated target - predicted by splicing microarray
- GRIK2: Validated target - predicted by splicing microarray
- PRKCZ: CLIP predicted target
- GABBR2: CLIP predicted target
- nAChRa4: CLIP predicted target
- EPB41L1: Validated target - predicted by bioinformatics
- CADM3: Validated target - predicted by bioinformatics
- Integrin a2: Validated target - predicted by bioinformatics
References:
- Ule J et al. (2005) Nova regulates brain-specific splicing to shape the synapse. Nat Genet. PMID 16041372
- J. Ule et al. (2006) An RNA map predicting Nova-dependent splicing regulation. Nature. PMID 17065982